ESM1 drives PCa metastasis by coordinating with the Wnt/B‐catenin pathway
Direct interaction of β‐catenin with nuclear ESM1 supports stemness of metastatic prostate cancer. Ke‐Fan Pan, et al. EMBO J. 2021 Feb 15;40(4):e105450. PMC7883293, F8

Schematic diagram illustrating how elevated ESM1 expression promotes development of PCa by raising cancer stem cell populations. The interaction between ESM1 and β‐catenin leads to the stabilization of β‐catenin–TCF4 complex and recruitment of this complex to the DNA. Stabilized β‐catenin and ESM1 promote the binding of TCF4 to DNA, Wnt activation of downstream gene expression, cancer cell stemness, and tumor metastasis.

Candidate Homo sapiens genes, from OCR of the figure and alias matching: LRP6, LRP5, CTNNB1, ESM1, GSK3B, APC, TCF4
